5-(N,N-hexamethylene)amiloride
Homo sapiens, Comparative Toxicogenomics Database, MeSH C057360

5-(N,N-hexamethylene)amiloride results in increased expression of mRNA:
- DDIT3, PPP1R15A, PTGS2 (PMID 19302589)

5-(N,N-hexamethylene)amiloride affects the expression of mRNA:
- HSP90B1, HSPA5 (PMID 19302589)

Interactions in context:
- 5-(N,N-hexamethylene)amiloride results in increased cleavage of and results in increased activity of and affects the localization of SERPINB1 protein modified form (PMID 25447644)

Effects on cell and tissue processes:
- 5-(N,N-hexamethylene)amiloride results in increased apoptotic process, in Umbilical Veins, Endothelium, Cell Line (PMID 19302589)
